iAM_Pv461: Biotin metabolism
Organism: Plasmodium vivax Sal-1
1 reaction and 2 genes.
The model file names no subsystems; reactions are grouped by the subsystem or pathway that their identifiers have in BiGG, VMH, KEGG or MetaCyc, so a group may be only a fragment of its pathway.

1. Biotin acetyl CoA carboxylase ligase (BACCL), EC 6.3.4.10, 6.2.1.11, 6.3.4.15, 6.3.4.11, 6.3.4.9
   ATP + Biotin + H+ → Biotinyl 5 AMP + Diphosphate  (cytosol)
   Genes: PVX_111375 or PVX_116985
   MetaNetX MNXR138107

Genes: PVX_111375, PVX_116985